# nitroquinoline-N-oxide reductase
KEGG ortholog K29127
Symbol: FRM2
EC: 1.7.1.9
